GALNS
Organism: Homo sapiens

Complexes listed under this subunit:
1. GALNS x2 [PDB; PDB:4fdi, PDB:4fdj]